Prkcb (protein kinase C, beta)
Mus musculus, PhosphoSitePlus regulatory sites

Protein type: EC 2.7.11.13; KINASE; Kinase, protein; Motility/polarity/chemotaxis; Protein kinase, AGC; Protein kinase, Ser/Thr (non-receptor)
UniProt: P68404-2

Modified sites with a known effect (4):
- T634 phosphorylation: ENFDRFFtRHPPVLT | domain Pkinase_C | function: molecular association, regulation; protein conformation; phosphorylation; enzymatic activity, induced | protein binding: PKCB iso2 (disrupted) | note: induces phosphorylation at S660 | PMID 33850054
- T641 phosphorylation: TRHPPVLtPPDQEVI | domain Pkinase_C | function: molecular association, regulation; protein conformation; phosphorylation; enzymatic activity, induced | protein binding: PKCB iso2 (disrupted) | note: induces phosphorylation at S660 | PMID 33850054
- S660 phosphorylation: QSEFEGFsFVNSEFL | domain Pkinase_C | function: molecular association, regulation | protein binding: mTOR (disrupted) | PMID 33850054
- Y662 phosphorylation: NEFAGFSyTNPEFVI | domain Pkinase_C | function: molecular association, regulation | protein binding: GRB2 (induced) | PMID 12881490
